# References for The Adaptor Protein 4 Chaparone (AAGAB) Family (TC 8.A.203)

Amores-Bonet, L., R. Kleene, T. Theis, and M. Schachner. (2022). Interactions between the Polysialylated Neural Cell Adhesion Molecule and the Transient Receptor Potential Canonical Channels 1, 4, and 5 Induce Entry of Ca into Neuron.s. Int J Mol Sci 23:.
Mattera, R., R. De Pace, and J.S. Bonifacino. (2022). The adaptor protein chaperone AAGAB stabilizes AP-4 complex subunits. Mol. Biol. Cell 33: ar109.
Pohler, E., O. Mamai, J. Hirst, M. Zamiri, H. Horn, T. Nomura, A.D. Irvine, B. Moran, N.J. Wilson, F.J. Smith, C.S. Goh, A. Sandilands, C. Cole, G.J. Barton, A.T. Evans, H. Shimizu, M. Akiyama, M. Suehiro, I. Konohana, M. Shboul, S. Teissier, L. Boussofara, M. Denguezli, A. Saad, M. Gribaa, P.J. Dopping-Hepenstal, J.A. McGrath, S.J. Brown, D.R. Goudie, B. Reversade, C.S. Munro, and W.H. McLean. (2012). Haploinsufficiency for AAGAB causes clinically heterogeneous forms of punctate palmoplantar keratoderma. Nat. Genet. 44: 1272-1276.